Organism: Homo sapiens
Source: DisGeNet, disease

Members (6):
1. CYP17A1, CYP2D6, GRIA1, GRIA3, GRIK2, PRL

Category: Orgasmic Disorder